Ceramide II (cpd08927) in ModelSEED biochemistry

formula C19H38NO4R, charge 0, mass 345.0; SMILES *C(=O)N[C@@H](CO)[C@H](O)[C@H](O)CCCCCCCCCCCCCC

Synonyms: N-Acyl-4-hydroxysphinganine; N-[(2S,3S,4R)-1,3,4-trihydroxyoctadecan-2-yl]alkanamide; Phytoceramide; a (C18)-phytoceramide; an N-acyl-(4R)-4-hydroxysphinganine; an alpha,beta dihydroxyphytoceramide; phytoceramide

KEGG C12145; MetaCyc Alpha-beta-dihydroxyphytoceramides, C18-Phytoceramides; ChEBI 31998

Formed in:
- NADPH + O2 + H+ + Dihydroceramide <=> H2O + NADP + Ceramide II (rxn04382)
- Phytosphingosine + C26-CoA <=> CoA + H+ + Ceramide II (rxn07110, EC 2.3.1.24)
- 1,2-Diacyl-sn-glycerol + inositol-phosphoryl-P-ceramide <=> Ceramide II + 1-phosphatidyl-P-myo-inositol (rxn13016)
- H2O + inositol-phosphoryl-P-ceramide <=> Inositol 3-phosphate + Ceramide II (rxn13018)
- Phytosphingosine + Long-chain acyl-CoA <=> CoA + Ceramide II (rxn13021)
- NADPH + O2 + H+ <=> H2O + NADP + Ceramide II (rxn30195)
- O2 + 2 H+ + an N-acylsphinganine + 2 Fe(II)-[cytochrome b5] <=> H2O + Ceramide II + 2 Fe(III)-[cytochrome b5] (rxn52266)
- H2O + an N-acyl-(4R)-4-hydroxysphinganine-1-phosphoinositol <=> H+ + Inositol 1-phosphate + Ceramide II (rxn53946)
- H2O + an inositol phosphomannosylinositol-1-phospho-N-acyl-(4R)-4-hydroxysphinganine <=> H+ + Ceramide II + mannose-(1D-myo-inositol 1-phosphate)2 (rxn53949)
- H2O + an inositol phosphomannosyl-alpha-1->6-inositol-1-phospho-N-acyl-4R-hydroxysphinganine <=> H+ + Ceramide II + alpha-D-mannosyl-di-(inositol-1-phosphate) (rxn56072)
- O2 + 2 H+ + CPD3DJ-82 + 2 FERROCYTOCHROME-B5 <=> H2O + Ceramide II + 2 FERRICYTOCHROME-B5 (rxn57616)
Consumed in:
- H2O + H+ + Ceramide II <=> Carboxylic acid + Phytosphingosine (rxn04383, EC 3.5.1.23)
- Ceramide II + 1-Phosphatidyl-myo-inositol <=> inositol-phosphoryl-P-ceramide (rxn12859)
- H2O + Ceramide II <=> Phytosphingosine (rxn13175)
- H2O + H+ + Ceramide II <=> Phytosphingosine + Fatty acid (rxn39730)
- O2 + 2 H+ + Ceramide II + Donor-H2 <=> 2 H2O + Sulfur-Acceptors + 4-Hydroxysphing-8E-enine-ceramides (rxn49710)
- Ceramide II + L-1-phosphatidyl-inositols <=> a 1,2-diacyl-sn-glycerol + an N-acyl-(4R)-4-hydroxysphinganine-1-phosphoinositol (rxn50192)
- Ceramide II + a 1,2-diacyl-sn-glycero-3-phosphoethanolamine <=> a 1,2-diacyl-sn-glycerol + an N-acyl-(4R)-4-hydroxysphinganine-1-phosphoethanolamine (rxn51490)
- Ceramide II + a 1,2-diacyl-sn-glycero-3-phosphocholine <=> a 1,2-diacyl-sn-glycerol + an N-acyl-(4R)-4-hydroxysphinganine-phosphocholine (rxn51491)
- O2 + 2 H+ + Ceramide II + 2 Fe(II)-[cytochrome b5] <=> 2 H2O + 4-Hydroxysphing-8E-enine-ceramides + 2 Fe(III)-[cytochrome b5] (rxn52245)
- O2 + 2 H+ + Ceramide II + 2 Fe(II)-[cytochrome b5] <=> 2 H2O + (4R,8Z)-4-hydroxysphing-8-enine ceramide + 2 Fe(III)-[cytochrome b5] (rxn52246)
- O2 + 2 H+ + Ceramide II + 2 FERROCYTOCHROME-B5 <=> 2 H2O + 2 FERRICYTOCHROME-B5 + 4-Hydroxysphing-8E-enine-ceramides (rxn59649)